EC 4.2.3.2: ethanolamine-phosphate phospho-lyase (BRENDA)
Reaction: Ethanolamine phosphate + H2O = acetaldehyde + NH3 + phosphate
Class: Lyases > Carbon-oxygen lyases > Acting on phosphates
Synonyms: amino alcohol O-phosphate phospholyase, EC 4.2.99.7, O-phosphoethanolamine-phospholyase, O-phosphorylethanol-amine phospho-lyase, phospho-lyase, ethanolamine phosphate
KEGG pathways: Glycerophospholipid metabolism

Fleshood, H.L.; Pitot, H.C. The metabolism of O-phosphorylethanolamine in animal tissues. I. O-phosphorylethanolamine phospho-lyase: partial purification and characterization (1970), J. Biol. Chem., 245, 4414-4420.
Organisms: Oryctolagus cuniculus, Rattus norvegicus
Substrates and products: ethanolamine phosphate + H2O -> acetaldehyde + NH3 + phosphate [Rattus norvegicus, Oryctolagus cuniculus]
Cofactors: pyridoxal 5'-phosphate (required, Km: 0.00027 mM) [Rattus norvegicus, Oryctolagus cuniculus]
Inhibitors (-): Ag+ (0.1 mM, 92% inhibition) [Oryctolagus cuniculus, Rattus norvegicus]; Cd2+ (0.1 mM, 100% inhibition) [Oryctolagus cuniculus, Rattus norvegicus]; CN- (1 mM, 88% inhibition) [Oryctolagus cuniculus, Rattus norvegicus]; Co2+ (0.1 mM, 25% inhibition) [Oryctolagus cuniculus, Rattus norvegicus]; Cu2+ (0.1 mM, 94% inhibition) [Oryctolagus cuniculus, Rattus norvegicus]; NaBH4 [Oryctolagus cuniculus]; p-chloromercuribenzoate (0.1 mM, 98.4% inhibition) [Oryctolagus cuniculus, Rattus norvegicus]; Pb2+ (0.1 mM, 75% inhibition) [Oryctolagus cuniculus, Rattus norvegicus]; SO42- (10 mM, 49% inhibition) [Oryctolagus cuniculus, Rattus norvegicus]; Zn2+ (0.1 mM, 91% inhibition) [Oryctolagus cuniculus, Rattus norvegicus]
KM: 0.61 mM for Ethanolamine phosphate [Rattus norvegicus]; 0.63 mM for Ethanolamine phosphate [Oryctolagus cuniculus]
Specific activity: 0.073 µmol/min/mg [Rattus norvegicus]; 0.914 µmol/min/mg [Oryctolagus cuniculus]
Source tissue: liver [Rattus norvegicus, Oryctolagus cuniculus]
Molecular weight: 168000 Da (gel filtration) [Rattus norvegicus]
pH optimum: 7.5-8 [Rattus norvegicus, Oryctolagus cuniculus]
pH range: 6.7-8.6 (less than 50% of maximal activity above and below) [Rattus norvegicus, Oryctolagus cuniculus]

Jones, A.; Faulkner, A.; Turner, J.M. Microbial metabolism of amino alcohols. Metabolism of ethanolamine and 1-aminopropan-2-ol in species of Erwinia and the roles of amino alcohol kinase and amino alcohol O-phosphate phospho-lyase in aldehyde formation (1973), Biochem. J., 134, 959-968.
Organisms: Pantoea agglomerans, Pantoea ananatis, Pectobacterium carotovorum
Natural substrates and products: ethanolamine phosphate -> ? (role in deamination process necessary for N-assimilation) [Pantoea agglomerans, Pectobacterium carotovorum, Pantoea ananatis]
Substrates and products: ethanolamine phosphate + H2O -> acetaldehyde + NH3 + phosphate [Pantoea agglomerans, Pectobacterium carotovorum, Pantoea ananatis]
Specific activity: 0.00014 µmol/min/mg [Pantoea ananatis]; 0.000156 µmol/min/mg [Pantoea agglomerans]; 0.00022 µmol/min/mg [Pectobacterium carotovorum]

Faulkner, A.; Turner, J.M. Phosphorylation of ethanolamine in catabolism. Biodegradative adenosine triphosphate-ethanolamine phosphotransferase and related enzymes in bacteria (1974), Biochem. Soc. Trans., 2, 133-136.
Organisms: Achromobacter sp., Flavobacterium rhenanum, Microbacterium arborescens
Protein: NCIB 9205 [Achromobacter sp.]; NCIB 9157 [Flavobacterium rhenanum]; NCIB 8185 [Microbacterium arborescens]
Substrates and products: ethanolamine phosphate + H2O -> acetaldehyde + NH3 + phosphate [Achromobacter sp., Microbacterium arborescens, Flavobacterium rhenanum]
Inhibitors (-): hydroxylamine [Achromobacter sp., Flavobacterium rhenanum, Microbacterium arborescens]
KM: 0.28 mM for Ethanolamine phosphate [Achromobacter sp.]; 0.32 mM for Ethanolamine phosphate [Flavobacterium rhenanum]; 0.45 mM for Ethanolamine phosphate [Microbacterium arborescens]

Schiroli, D.; Ronda, L.; Peracchi, A. Kinetic characterization of the human O-phosphoethanolamine phospho-lyase reveals unconventional features of this specialized pyridoxal phosphate-dependent lyase (2015), FEBS J., 282, 183-199 .
Organisms: Homo sapiens
Natural substrates and products: ethanolamine phosphate + H2O => acetaldehyde + NH3 + phosphate
Cofactors: pyridoxal 5'-phosphate
Inhibitors (-): 3-Aminopropylphosphonate; ethylsulfonate; methylsulfonate; phosphate (competitive inhibitor at pH values between 6.0 and 8.0); sulfate (competitive inhibitor at pH values between 6.0 and 8.0)
Ki: 1.5 mM for sulfate (at pH 6.0 and 30°C); 1.5 mM for phosphate (at pH 8.0 and 30°C); 1.5 mM for sulfate (at pH 8.0 and 30°C); 8 mM for phosphate (at pH 6.0 and 30°C)
KM: 1 mM for Ethanolamine phosphate (at pH 7.4 and 30°C)
kcat: 0.9 s-1 for Ethanolamine phosphate (at pH 6.0 and 30°C); 1.2 s-1 for Ethanolamine phosphate (at pH 7.4 and 30°C); 2.3 s-1 for Ethanolamine phosphate (at pH 8.0 and 30°C)
kcat/KM: 1.1 mM-1 s-1 for Ethanolamine phosphate (at pH 7.4 and 30°C)
Source tissue: brain
Names used: AGXT2L1; ETNPPL; O-phosphoethanolamine phospho-lyase; PEA phospho-lyase